Pathway figure: TLR3 agonists: RGC100, ARNAX, and poly-IC: a comparative review
Paper: TLR3 agonists: RGC100, ARNAX, and poly-IC: a comparative review. Asma Komal, et al. Immunol Res. 2021;69(4):312-322. PMC8213534, F2
Possible Homo sapiens genes, matched automatically to the figure's text: TLR3, TICAM1, MAVS
Possible Mus musculus genes, matched automatically to the figure's text: Tlr3, Ticam1, Mavs, Loca1

Caption: ARNAX signaling pathway. ARNAX activates TLR3 but not cytoplasmic MDA5/RIG-I. The TLR3-TICAM-1-IRF3-IFNAR signaling axis is crucial in dendritic cells for ARNAX-mediated cytotoxic T lymphocyte (CTL) induction
